Pathway figure: Whole genome transcriptional analysis of intestinal biopsies and blood cells indicate genes involved in antioxidant defense systems, amino acid metabolism and antigen presentation in the pathogenesis of celiac disease
Paper: Whole genome transcriptional analysis of intestinal biopsies and blood cells indicate genes involved in antioxidant defense systems, amino acid metabolism and antigen presentation in the pathogenesis of celiac disease. Åsa Torinsson Naluai, et al. BMC Med. 2025;23(NA). PMC12398127, F1

Caption: Flowchart showing the outline of the combined blood and biopsy analysis from patients with active celiac disease (a-CD), potential celiac disease (p-CD) and treated celiac disease (t-CD) compared with controls (ctrls) and the differential expression analysis resulting in 3551 genes for pathway analysis including 102 overlapping genes identified in both tissue types
